# Sultamicillin (USAN/INN)
KEGG drug D05972

[Properties]
* Formula: C25H30N4O9S2
* Exact mass: 594.1454
* Mol weight: 594.66

[Efficacy]
* Antibacterial, Cell wall biosynthesis inhibitor, beta-Lactamase inhibitor

[Targets]
* penicillin binding protein
* beta-lactamases

[Pathways of the targets]
* Peptidoglycan biosynthesis (ko00550)

[Class]
* Antibacterial
* DG01710  beta-Lactam antibiotic
* DG01713  Penicillin skeleton group
* DG01480  Penicillin
* DG01479  beta-Lactamase inhibitor

[Classification]
* Anatomical Therapeutic Chemical (ATC) classification > J ANTIINFECTIVES FOR SYSTEMIC USE > J01 ANTIBACTERIALS FOR SYSTEMIC USE > J01C BETA-LACTAM ANTIBACTERIALS, PENICILLINS > J01CR Combinations of penicillins, incl. beta-lactamase inhibitors > J01CR04 Sultamicillin
* Drug groups > Antibacterial > DG01710  beta-Lactam antibiotic > DG01713  Penicillin skeleton group > DG01480  Penicillin > DG00547  Sultamicillin
* Drug groups > Antibacterial > DG01479  beta-Lactamase inhibitor > DG00547  Sultamicillin
* Antimicrobials > Antibacterials > Cell wall biosynthesis inhibitor, beta-lactam > beta-Lactamase inhibitor

[Comment]
* ATC code: J01CR04
* Chemical structure group: DG00547
* Product (DG00547): D01668<JP>

[Cross-references]
* CAS: 76497-13-7
* PubChem: 47207630
* LigandBox: D05972
* NIKKAJI: J34.488E
